Protoporphyrin-IX biosynthesis in Caulobacter vibrioides (strain NA1000 / CB15N) (Caulobacter crescentus)

Class: Porphyrin-containing compound metabolism

Sub-pathway: coproporphyrinogen-III from 5-aminolevulinate
Step 2 of 4: Porphobilinogen deaminase, gene hemC (CCNA_00070), UniProt B8GXG1, EC 2.5.1.61
  4 porphobilinogen + H2O = hydroxymethylbilane + 4 NH4(+) [RHEA:13185]
  Cofactors: dipyrromethane
  Function: Tetrapolymerization of the monopyrrole PBG into the hydroxymethylbilane pre-uroporphyrinogen in several discrete steps.
  Evidence for the pathway: by sequence model
Step 4 of 4: Uroporphyrinogen decarboxylase, gene hemE (CCNA_03879), UniProt B8GW41, EC 4.1.1.37
  uroporphyrinogen III + 4 H(+) = coproporphyrinogen III + 4 CO2 [RHEA:19865]
  Location: Cytoplasm
  Function: Catalyzes the decarboxylation of four acetate groups of uroporphyrinogen III to yield coproporphyrinogen III.

Sub-pathway: protoporphyrinogen-IX from coproporphyrinogen-III (O2 route)
Step 1 of 1: Oxygen-dependent coproporphyrinogen-III oxidase, gene hemF (CCNA_00540), UniProt B8GZX1, EC 1.3.3.3
  coproporphyrinogen III + O2 + 2 H(+) = protoporphyrinogen IX + 2 CO2 + 2 H2O [RHEA:18257]
  Cofactors: a divalent metal cation
  Location: Cytoplasm
  Function: Involved in the heme biosynthesis. Catalyzes the aerobic oxidative decarboxylation of propionate groups of rings A and B of coproporphyrinogen-III to yield the vinyl groups in protoporphyrinogen-IX.
  Evidence for the pathway: by sequence model
